Curated chemical-gene interactions, Comparative Toxicogenomics Database
Organism: Bos taurus

The compound results in decreased susceptibility to protein modified form:
- ALB (PMID 20580385)

The compound results in increased activity of protein:
- NOS3 (PMID 14751809)

The compound results in increased expression of protein:
- NOS3 (PMID 14751809)

Interactions in context:
- dorsomorphin inhibits the reaction [the compound results in decreased susceptibility to ALB protein modified form] (PMID 20580385)
- the compound results in increased expression of and results in increased stability of NOS3 mRNA (PMID 14751809)
- Mifepristone inhibits the reaction [the compound results in increased expression of NOS3 protein] (PMID 14751809)

Compound: Fenofibrate (MeSH D011345)
